RAB GEFs exchange GTP for GDP on RABs

Organism: Homo sapiens
Source: Reactome R-HSA-8876198

Part of: Rab regulation of trafficking

Human cells have more than 60 RAB proteins that are key regulators of intracellular membrane trafficking. These small GTPases contribute to trafficking specificity by localizing to the membranes of different organelles and interacting with effectors such as sorting adaptors, tethering factors, kinases, phosphatases and tubular-vesicular cargo (reviewed in Stenmark et al, 2009; Wandinger-Ness and Zerial, 2014; Zhen and Stenmark, 2015).
RAB localization depends on a number of factors including C-terminal prenylation, the sequence of upstream hypervariable regions and what nucleotide is bound, as well as interaction with RAB-interacting proteins (Chavrier et al, 1991; Ullrich et al, 1993; Soldati et al, 1994; Farnsworth et al, 1994; Seabra, 1996; Wu et al, 2010; reviewed in Stenmark, 2009; Wandinger-Ness and Zerial, 2014). More recently, the activity of RAB GEFs has also been implicated in regulating the localization of RAB proteins (Blumer et al, 2103; Schoebel et al, 2009; Cabrera and Ungermann, 2013; reviewed in Barr, 2013; Zhen and Stenmark, 2015)
In the active, GTP-bound form, RAB proteins are membrane-associated, while in the inactive GDP-bound form, RABs are extracted from the target membrane and exist in a soluble form in complex with GDP dissociation inhibitors (GDIs) (Ullrich et al, 1993; Soldati et al, 1994; Gavriljuk et al, 2013). Conversion between the inactive and active form relies on the activities of RAB guanine nucleotide exchange factors (GEFs) and GTPase activating proteins (GAPs) (Yoshimura et al, 2010; Wu et al, 2011; Pan et al, 2006; Frasa et al, 2012; reviewed in Stenmark, 2009; Wandinger-Ness and Zerial, 2014; Ishida et al, 2016).
Newly synthesized RABs are bound to a RAB escort protein, CHM (also known as REP1) or CHML (REP2) (Alexandrov et al, 1994; Shen and Seabra, 1996). CHM/REP proteins are the substrate-binding component of the trimeric RAB geranylgeranyltransferase enzyme (GGTaseII) along with the two catalytic subunits RABGGTA and RABGGTB (reviewed in Gutkowska and Swiezewska, 2012; Palsuledesai and Distefano, 2015). REP proteins recruit the unmodified RAB in its GDP-bound state to the GGTase for sequential geranylgeranylation at one or two C-terminal cysteine residues (Alexandrov et al, 1994; Seabra et al 1996; Shen and Seabra, 1996; Baron and Seabra, 2008). After geranylation, CHM/REP proteins remain in complex with the geranylated RAB and escort it to its target membrane, where RAB activity is regulated by GAPs, GEFs, GDIs and membrane-bound GDI displacement factors (GDFs) (Sivars et al, 2003; reviewed in Stenmark, 2009; Wandinger-Ness and Zerial, 2014).
Unlike the RAB GAPS, which (to date) all contain a shared TBC domain, RAB GEFs are structurally diverse and range from monomeric to multisubunit complexes (reviewed in Fukuda et al, 2011; Frasa et al, 2012; Cherfils and Zeghouf, 2013; Ishida et al, 2016). While many GEFs contain one of three conserved GEF domains identified to date - the DENN (differentially expressed in normal and neoplastic cell) domain, the VPS9 domain and the SEC2 domain- other GEFs lack a conserved domain (reviewed in Ishida et al, 2016). Based on sequence conservation and subunit organization, GEFs can be grouped into 6 general classes: the DENND-containing GEFs, the VPS9-containing GEFs (both monomeric), the SEC2-containing GEFs (homodimeric), heterodimeric GEF complexes such as RIC1:RGP1, the multisubunit TRAPPC GEF, and others (reviewed in Barr and Lambright, 2010; Marat et al, 2011; Ishida et al, 2016). GEFs for many RABs have still not been identified, however.
References, PMID: 14574414, 8349690, 23898197, 22251903, 25402849, 23303910, 21250943, 7957092, 20466531, 18532927, 25341920, 7991565, 22694141, 19603039, 8662963, 8164745, 20512138, 21330364, 16855591, 27246931, 8631982, 1944536

Steps, following the curated links (steps without a link are placed after those that make their inputs):

Reaction 1: Active AKT phosphorylates DENND1A and DENND1B in response to insulin signaling
In response to insulin signaling, active AKT phosphorylates the C-terminal region of RAB35 GEFs DENND1A and DENND1B at at least 2 sites in the C-terminal region. This relieves an autoinhibitory conformation of the GEFs, allowing full GEF activity and promoting RAB35 binding. The open conformation of DENN1D proteins is stabilized subsequent to AKT-mediated phosphorylation by binding of a dimer of the 14-3-3 protein YWHAE. Abrogation of AKT phosphorylation disrupts both 14-3-3 and RAB35 binding to DENND1 proteins (Kulasekaran et al, 2015). Active RAB35 is needed for the insulin-dependent translocation of GLUT4 to the plasma membrane (Davey et al, 2012; Humphrey et al, 2013).
Inputs: DENND1A, DENND1B + 2 ATP
Outputs: 2 ADP + p-2S DENND1A, DENND1B
Compartment: cytosol
Enzyme or catalyst: Active AKT, protein serine/threonine kinase activity (active unit: Active AKT) (EC 2.7.11.-)
Where:
  DENND1A, DENND1B = any of DENND1A, DENND1B
  p-2S DENND1A, DENND1B = any of p-S536, S538 DENND1A, p-2S DENND1B
  p-S536, S538 DENND1A: with O-phospho-L-serine at 536, O-phospho-L-serine at 538
  p-2S DENND1B: with 2 x O-phospho-L-serine
  Active AKT = any of p-T308,S473-AKT1, p-T309,S474-AKT2, p-T305,S472-AKT3
  p-T308,S473-AKT1: with O-phospho-L-threonine at 308, O-phospho-L-serine at 473
  p-T309,S474-AKT2: with O-phospho-L-threonine at 309, O-phospho-L-serine at 474
  p-T305,S472-AKT3: with O-phospho-L-threonine at 305, O-phospho-L-serine at 472
References, PMID: 23684622, 22762500, 26055712
Follows, from another pathway: PDPK1 phosphorylates AKT at T308 (in SARS-CoV-2 targets host intracellular signalling and regulatory pathways)
Followed by: step 2

Reaction 2: YWHAE dimer binds phosphorylated DENND1 proteins
RAB35 GEFs DENND1A and DENND1B are phosphorylated by AKT in response to insulin signaling at at least 2 sites in the C-terminal region. This phosphorylation relieves an autoinhibitory conformation of the GEF that sterically blocks the N-terminal DENN domain, obstructing RAB35 binding and full GEF activity. Subsequent to AKT-dependent phosphorylation, DENN1D proteins are bound by a 14-3-3 dimer, which is thought to stabilize the open conformation of the GEF, promoting full GEF activity and RAB35 binding (Kulasekaran et al, 2015). Active RAB35 contributes to GLUT4 translocation to the plamsa membrane in response to insulin signaling, among other cellular roles (Kulasekaran et al, 2015; Davey et al, 2012; Humphrey et al, 2013).
Inputs: YWHAE dimer + p-2S DENND1A, DENND1B
Outputs: p-2S-DENND1A,B:YWHAE dimer
Compartment: cytosol
Where:
  YWHAE dimer = complex of 2 YWHAE
  p-2S-DENND1A,B:YWHAE dimer = complex of YWHAE dimer, p-2S DENND1A, DENND1B
References, PMID: 23684622, 22762500, 26055712
Followed by: step 3

Reaction 3: DENND1s exchange GTP for GDP on RAB35
RAB35 localizes to the plasma membrane, to clathrin-coated vesicles and to the endosome where it plays roles in recycling of endocytic cargo to the plasma membrane, in synaptic vesicle recycling and fusion of exosomes. RAB35 is also required for cytokinesis and contributes to the regulation of the actin cytoskeleton, and for GLUT4 translocation to the plasma membrane in response to insulin (Fuchs et al, 2007; Allaire et al, 2010; Kouranti et al, 2006; Dambournet et al, 2011; Rahajeng et al, 2012; Hsu et al. 2010; Uytterhoeven et al. 2011; Zhang et al. 2009; Davey et al, 2012; Humphrey et al, 2013; reviewed in Klinkert and Echard, 2016). RAB35 is activated by DENND1A, B and C (Sato et al, 2008; Allaire et al, 2010; Yoshimura et al, 2010; Marat and McPherson, 2010; Marat et al, 2012; reviewed in Marat et al, 2011; Ishida et al, 2016). Interaction of RAB35:GDP with its GEFs promotes release of GDP, allowing GTP to bind, and precludes the interaction of RAB35 with GDI and CHM proteins (Wu et al, 2011).
Inputs: GTP [cytosol] + GGC-RAB35:GDP:GDIs,CHMs [cytosol]
Outputs: GDIs,CHMs [cytosol] + GDP [cytosol] + GGC-RAB35:GTP [recycling endosome membrane]
Enzyme or catalyst: RAB35 GEFs [cytosol], guanyl-nucleotide exchange factor activity
Where:
  GGC-RAB35:GDP:GDIs,CHMs = complex of GDIs,CHMs, GGC-RAB35:GDP
  GDIs,CHMs = any of CHM, CHML, GDI1, GDI2
  GGC-RAB35:GDP = complex of GGC-RAB35, GDP
  GGC-RAB35: with S-geranylgeranyl-L-cysteine at 200, S-geranylgeranyl-L-cysteine at 201
  GGC-RAB35:GTP = complex of GTP, GGC-RAB35
  RAB35 GEFs = any of DENND1A, DENND1B, DENND1C, p-2S-DENND1A,B:YWHAE dimer
References, PMID: 17562788, 16950109, 21706022, 21951725, 18354496, 20404108, 20159556, 21458671, 23684622, 19729655, 22762500, 27329675, 22072793, 20154091, 22065758, 21330364, 27246931, 20937701

Reaction 4: p-ULK1 phosphorylates DENND3
ULK1 is a serine-threonine kinase with key roles in macroautophagy in response to starvation. Under high nutrient conditions, ULK1 is phosphorylated by mTORC1, inhibiting the autophagy pathway, while under nutrient-limited conditions, mTORC1 phosphorylation is replaced by AMPK-mediated phosphorylation, resulting in the activation of both ULK1 and the autophagy pathway (reviewed in Wong et al, 2013). How nutrient levels are sensed by mTORC1 and ULK1 is not fully established, but a number of recent papers have highlighted a role for RAB proteins and their regulators in autophagy (Matsui and Fukuda, 2013; Matsui et al, 2014; Xu et al, 2015; Fan et al, 2016; reviewed in Lamb et al, 2013; Xu and McPherson, 2015). Under starvation conditions, ULK1 phosphorylates DENND3, a RAB12 GEF, at serine residues 472 and 490, activating it and promoting the formation of GTP-bound RAB12 (Yoshimura et al, 2010; Xu et al, 2015). Active RAB12 promotes the constitutive recycling or degradation of a number of plasma membrane proteins including the amino acid transporter SLC36A4 (also known as PAT4). Degradation of SLC36A4 decreases the intracellular amino acid concentration, inactivating mTORC1 and promoting the macroautophagy pathway (Matsui et al, 2011; Matsui and Fukuda, 2013; Xu et al, 2015; Fan et al, 2016).
Inputs: DENND3 + 2 ATP
Outputs: 2 ADP + p-S472,S490-DENND3
Compartment: cytosol
Enzyme or catalyst: p-T180,S317,S467,S556,S638,T575-ULK1, protein serine/threonine kinase activity (EC 2.7.11.-)
Where:
  p-S472,S490-DENND3: with O-phospho-L-serine at 472, O-phospho-L-serine at 490
  p-T180,S317,S467,S556,S638,T575-ULK1: with O-phospho-L-threonine at 180, O-phospho-L-serine at 317, O-phospho-L-serine at 467, O-phospho-L-serine at 556, O-phospho-L-threonine at 575, O-phospho-L-serine at 638
References, PMID: 25925668, 26434594, 26177209, 23147242, 24719330, 23295650, 21718402, 23478338, 20937701
Follows, from another pathway: Thr-180 of ULK1 is phosphorylated (in Macroautophagy)
Followed by: step 5

Reaction 5: DENND3 exchanges GTP for GDP on RAB12
DENND3 is a RAB12-specific GEF with roles in macroautophagy and the trafficking of proteins from the recycling endosome to the lysosome (Yoshimura et al, 2010; Matsui et al, 2014; Xu et al, 2015; reviewed in Xu and McPherson, 2015). DENND3 activity promotes the formation of active RAB12:GTP, required for the constitutive degradation of plasma membrane proteins such as the transferrin receptor and the amino acid transporter SLC36A4, also known as PAT4 (Matsui et al, 2011; Matsui and Fukuda, 2013; Matsui et al, 2014; Sirohi et al, 2013). Under starvation conditions, DENND3 is phosphorylated by the macroautophagy-promoting kinase ULK1. DENND3- and RAB12-dependent degradation of SLC36A4 contributes to the activation of the macroautophagy pathway by decreasing intracellular amino-acid levels and inhibiting mTORC1 (Matsui and Fukuda, 2013; Matsui et al, 2014; Xu et al, 2015; Fan et al, 2016; reviewed in Xu and McPherson, 2015).
Inputs: GTP [cytosol] + GCC-RAB12:GDP:GDIs,CHMs [cytosol]
Outputs: GDIs,CHMs [cytosol] + GDP [cytosol] + GGC-RAB12:GTP [recycling endosome membrane]
Enzyme or catalyst: DENND3 [cytosol], guanyl-nucleotide exchange factor activity
Where:
  GCC-RAB12:GDP:GDIs,CHMs = complex of GDIs,CHMs, GGC-RAB12:GDP
  GGC-RAB12:GDP = complex of GDP, GGC-RAB12
  GGC-RAB12: with S-geranylgeranyl-L-cysteine at 243, S-geranylgeranyl-L-cysteine at 244
  GGC-RAB12:GTP = complex of GTP, GGC-RAB12
  DENND3 = any of p-S472,S490-DENND3, DENND3
References, PMID: 25925668, 26434594, 25341920, 26177209, 24719330, 21718402, 23478338, 27246931, 20937701, 23357852

Reaction 6: RAB21 GEFs exchange GTP for GDP on RAB21
RAB21 is involved in the endocytosis of transferrin and EGF receptors as well as of integrins, and RAB21-mediated integrin trafficking is required for cytokinesis (Simpson et al, 2004; Pellinen et al, 2006; Pellinen et al, 2008; reviewed in Miserey-Lenkei and Colombo, 2016). In addition, RAB21 contributes to neurite and dendrite outgrowth, macrophage outgrowth and fusion of autophagosomes with lysosomes (Obayashi et al, 2012; Burgo et al, 2009; Burgo et al, 2012; Jean et al, 2012; Jean et al, 2015). RAB21 nucleotide exchange is stimulated by ANKRD27, also known as VARP (VPS9 ankyrin repeat protein), which in addition to promoting RAB21 guanyl-nucleotide exchange, also interacts with numerous RAB effectors and contributes to multiple steps of endosomal trafficking (Zhang et al, 2006; Obayashi et al, 2012; reviwed in Fukuda, 2016; Ishida et al, 2016). Other GEFs for RAB21 include the myotubularin proteins SBF1 and SBF2 (also known as MTMR5 and MTMR13) which contribute to macrophage outgrowth and fusion of autophagosomes with lysosomes (Jean et al, 2012; Jean et al, 2015). Interaction of RAB21:GDP with its GEFs promotes release of GDP, allowing GTP to bind, and precludes the interaction of RAB21 with GDI and CHM proteins.
Inputs: GTP [cytosol] + GGC-RAB21:GDP:GDIs,CHMs [cytosol]
Outputs: GDIs,CHMs [cytosol] + GGC-RAB21:GTP [early endosome membrane] + GDP [cytosol]
Enzyme or catalyst: RAB21 GEFs [cytosol], guanyl-nucleotide exchange factor activity
Where:
  GGC-RAB21:GDP:GDIs,CHMs = complex of GDIs,CHMs, GGC-RAB21:GDP
  GGC-RAB21:GDP = complex of GDP, GGC-RAB21
  GGC-RAB21: with S-geranylgeranyl-L-cysteine at 221, S-geranylgeranyl-L-cysteine at 222
  GGC-RAB21:GTP = complex of GTP, GGC-RAB21
  RAB21 GEFs = any of ANKRD27, SBF1, SBF2
References, PMID: 19745841, 22705394, 22171327, 26925400, 27103185, 15561770, 16754960, 18804435, 16525121, 22648168, 27246931, 25648148

Reaction 7: RAB3 GEFs exchange GTP for GDP on RAB3A
RAB3A is involved in neurotransmitter release at the synaptic vesicle (Fischer et al, 1991; Holz et al, 1994; Geppert et al, 1994; Kapfhamer et al, 2002; reviewed in Pavlos and Jahn, 2011). RAB3A is activated at the synaptic vesicle through the guanine nucleotide exchange activity of RAB3IL1 (also known as GRAB) which promotes the exchange of GDP for GTP (Luo et al, 2001; Yoshimura et al, 2010). RAB3 family members are also activated by the DENN domain-containing GEF MADD, also known as RAB3GEP (Wada et al, 1997; Fukui et al, 1997; Iwasaki et al, 1997; Mahoney et al, 2006). Interaction of RAB3A with its GEFs promotes release of GDP, allowing GTP to bind, and precludes the interaction of RAB3A with GDI and CHM proteins.
Inputs: GTP [cytosol] + GGC-RAB3A:GDP:GDIs,CHMs [cytosol]
Outputs: GDIs,CHMs [cytosol] + GGC-RAB3A:GTP [secretory granule membrane] + GDP [cytosol]
Enzyme or catalyst: RAB3 GEFs [cytosol], guanyl-nucleotide exchange factor activity
Where:
  GGC-RAB3A:GDP:GDIs,CHMs = complex of GDIs,CHMs, GGC-RAB3A:GDP
  GGC-RAB3A:GDP = complex of GDP, GGC-RAB3A
  GGC-RAB3A: with S-geranylgeranyl-L-cysteine at 218, S-geranylgeranyl-L-cysteine at 220
  GGC-RAB3A:GTP = complex of GGC-RAB3A, GTP
  RAB3 GEFs = any of RAB3IL1, MADD
References, PMID: 9020086, 25341920, 21776405, 16571673, 8144603, 12244319, 7911226, 11516400, 1845915, 9136770, 27246931, 20937701

Reaction 8: MON1:CCZ1 exchanges GTP for GDP on RAB7
RAB7 acts downstream of RAB5 in a RAB cascade that regulates endolysosomal trafficking (Chavrier et al, 1990; Feng et al, 1997; Vitelli et al, 1997; reviewed in Epp et al, 2011; Solinger and Spang, 2013). The RAB7 GEF complex, MON:CCZ1, is recruited to the endosome through interaction with RAB5 and the RAB5 effector complex CORVET (Nordmann et al, 2010; Gerondopolous et al, 2012; Poteryaev et al, 2010; Wang et al, 2002; Kinchen and Ravichandran, 2010; reviewed in Wang et al, 2011; Balderhaar and Ungermann, 2013). Recruitment of MON1:CCZ1 leads to the displacement RAB5 and the RAB5 GEF RABEX5, and subsequent recruitment and activation of RAB7 (Poteryaev et al, 2010; reviewed in Balderhaar and Ungermann, 2013; Wandinger-Ness and Zerial, 2014; Ishida et al, 2016). RAB7 is also involved in more specialized trafficking pathways involved in phagocytosis, autophagy and retromer-mediated endocytosis, among others (Gutierrez et al, 2004; Harrison et al, 2003; Cantalupo et al, 2003; reviewed in Hyttinen et al, 2013)
Inputs: GTP [cytosol] + GGC-RAB7:GDP:GDIs,CHMs [cytosol]
Outputs: GDIs,CHMs [cytosol] + GDP [cytosol] + GGC-RAB7:GTP [lysosomal membrane]
Enzyme or catalyst: MON1:CCZ1 [cytosol], guanyl-nucleotide exchange factor activity
Where:
  GGC-RAB7:GDP:GDIs,CHMs = complex of GDIs,CHMs, GGC-RAB7:GDP
  GGC-RAB7:GDP = complex of GDP, GGC-RAB7
  GGC-RAB7 = any of GGC-RAB7A, GGC-RAB7B
  GGC-RAB7A: with S-geranylgeranyl-L-cysteine at 205, S-geranylgeranyl-L-cysteine at 221
  GGC-RAB7B: with S-geranylgeranyl-L-cysteine at 198, S-geranylgeranyl-L-cysteine at 199
  GGC-RAB7:GTP = complex of GTP, GGC-RAB7
  MON1:CCZ1 = complex of MON1, CCZ1
  MON1 = any of MON1A, MON1B
  CCZ1 = any of CCZ1, CCZ1B
References, PMID: 12944476, 20797862, 20851765, 20434987, 11179213, 12364329, 2115402, 25341920, 23351085, 15138286, 8522602, 20305638, 21683469, 23645161, 23084991, 23220125, 9020161, 27246931

Reaction 9: DENND5A,B exchange GTP for GDP on RAB39
RAB39 proteins are involved in endolysosomal trafficking and are localized to the Golgi membrane where they interact with the multisubunit tethering complex COG (Chen et al, 2003; Giannandrea et al, 2010; Miller et al, 2013; reviewed in Willet et al, 2013). Although RAB proteins are known to play key roles in trafficking and Golgi structure and function, the significance of some of these interactions is not yet clear (reviewed in Liu and Storrie, 2015). Loss-of-function mutations of RAB39B cause X-linked metal retardation, likely as a result of altered trafficking during growth cone and synapse formation (Giannandrea et al, 2010). Activation of RAB39 at the Golgi is dependent on the GEF activity of DENND5A and DENND5B (Yoshimura et al, 2010). Interaction of RAB39:GDP with its GEFs promotes release of GDP, allowing GTP to bind, and precludes the interaction of RAB39 with GDI and CHM proteins.
Inputs: GGC-RAB39:GDP:GDIs,CHMs [cytosol] + GTP [cytosol]
Outputs: GDIs,CHMs [cytosol] + GDP [cytosol] + GGC-RAB39:GTP [Golgi membrane]
Enzyme or catalyst: DENND5A,B [cytosol], guanyl-nucleotide exchange factor activity
Where:
  GGC-RAB39:GDP:GDIs,CHMs = complex of GDIs,CHMs, GGC-RAB39:GDP
  GGC-RAB39:GDP = complex of GGC-RAB39, GDP
  GGC-RAB39 = any of GGC-RAB39A, GGC-RAB39B
  GGC-RAB39A: with S-geranylgeranyl-L-cysteine at 215, S-geranylgeranyl-L-cysteine at 217
  GGC-RAB39B: with S-geranylgeranyl-L-cysteine at 211, S-geranylgeranyl-L-cysteine at 213
  GGC-RAB39:GTP = complex of GTP, GGC-RAB39
  DENND5A,B = any of DENND5A, DENND5B
References, PMID: 20159109, 23239882, 23839779, 22581368, 12684051, 20937701

Reaction 10: RAB8 GEFs exchange GTP for GDP on RAB8
RAB8 is involved in trafficking from the trans-Golgi network (TGN) to the plasma membrane, contributes, with RAB10, 13 and 14 to GLUT4 transport, and plays a role in the formation of the primary cilium (Huber et al, 1993; Ishikura et al, 2008; Sun et al, 2010; Nachury et al, 2007; Yoshimura et al, 2007; reviewed in Hoffman and Elmendorf, 2011; Reiter et al, 2012). RAB8 also plays a role in regulating G2/M transition in complex with Optineurin (OPTN) (Kachaner et al, 2012).
RAB3IP is the best characterized GEF for RAB8A, with established roles in ciliogenesis (Hatulla et al, 2002; Knodler et al, 2010; Westlake et al, 2012; Wang et al, 2012; Feng et al, 2012; reviewed in Sung and Leroux, 2013). Other potential RAB8 GEFs include RAB3IPL and DENND1C (Yoshimura et al, 2010; reviewed in Ishida et al, 2016). Interaction of RAB8 with its GEFs displaces the GDI or CHM protein that keeps the inactive RAB:GDP soluble in the cytosol and promotes membrane association of RAB8 (reviewed in Wandinger-Ness and Zerial, 2014; Ishida et al, 2016)
Inputs: GTP [cytosol] + GGC-RAB8:GDP:GDIs,CHMs [cytosol]
Outputs: GDIs,CHMs [cytosol] + GDP [cytosol] + GGC-RAB8:GTP [trans-Golgi network membrane]
Enzyme or catalyst: RAB8 GEFs [cytosol], guanyl-nucleotide exchange factor activity
Where:
  GGC-RAB8:GDP:GDIs,CHMs = complex of GDIs,CHMs, GGC-RAB8:GDP
  GGC-RAB8:GDP = complex of GDP, GGC-RAB8
  GGC-RAB8 = any of GGC-RAB8A, GGC-RAB8B
  GGC-RAB8A: with S-geranylgeranyl-L-cysteine at 204
  GGC-RAB8B: with S-geranylgeranyl-L-cysteine at 204
  GGC-RAB8:GTP = complex of GGC-RAB8, GTP
  RAB8 GEFs = any of RAB3IP, DENND1C, RAB3IL1
References, PMID: 18701652, 17646400, 20308558, 12221131, 8408203, 22365832, 21041651, 24296415, 22983554, 17208202, 25341920, 21216617, 21273506, 22433857, 17574030, 22653444, 27246931, 20937701

Reaction 11: TRAPPC complexes exchange GTP for GDP on RAB1
RAB1 is involved in COPII-mediated anterograde traffic from the endoplasmic reticulum to the ERGIC (ER-Golgi intermediate compartment) and in early steps of the macroautophagy pathway (reviewed in Szul and Sztul, 2011; Sandoval and Simmen, 2012; Lord et al, 2013; Yang et al, 2016; Lamb et al, 2016; Kim et al, 2016; Ao et al, 2014). RAB1 nucleotide exchange is stimulated in these pathways by the GEF activity of the multisubunit TRAPPC complexes II and III, respectively (reviewed in Brunet and Sacher, 2014; Kim et al, 2016). Note that the separate existence of a TRAPPCI complex is not clearly established in human cells (Barrowman et al, 2010; Bassik et al, 2013; reviewed in Brunet and Sacher, 2014; Kim et al, 2016). TRAPPCII is recruited to ER-derived vesicles by virtue of an interaction between the TRAPPCII component TRAPPC3 and the COPII coat protein SEC23 (Wang et al, 2000; Cai et al, 2007; Cai et al, 2008; Yamasaki et al, 2009; Lord et al, 2011; reviewed in Brunet and Sacher, 2014; Ishida et al, 2016). Interaction of TRAAPPCII with RAB1:GDP promotes release of GDP, allowing GTP to bind, and precludes the interaction of RAB1 with GDI and CHM proteins. Protein protein interactions involving activated RAB1:GTP help dock the ER-derived vesicle on the cis-Golgi membrane (reviewed in Lord et al, 2013). In the macroautophagy pathway, RAB1 and the TRAPPCIII complex play a role in the formation of the pre-autophagosomal structure (PAS) and contribute to the localization of ATG9, a key nucleator of autophagosome formation (Lynch-Day et al, 2010; Winslow et al, 2010; Zoppino et al, 2010; Mochizuki et al, 2013; Lamb et al, 2016; reviewed in Kim et al, 2016).
Inputs: GTP [cytosol] + GGC-RAB1:GDP:GDIs,CHMs [cytosol]
Outputs: GGC-RAB1:GTP [transport vesicle membrane] + GDIs,CHMs [cytosol] + GDP [cytosol]
Enzyme or catalyst: TRAPPCs [cytosol], guanyl-nucleotide exchange factor activity
Where:
  GGC-RAB1:GDP:GDIs,CHMs = complex of GDIs,CHMs, GGC-RAB1:GDP
  GGC-RAB1:GDP = any of GGC-RAB1A:GDP, GGC-RAB1B:GDP
  GGC-RAB1A:GDP = complex of GGC-RAB1A, GDP
  GGC-RAB1A: with S-geranylgeranyl-L-cysteine at 204, S-geranylgeranyl-L-cysteine at 205
  GGC-RAB1B:GDP = complex of GGC-RAB1B, GDP
  GGC-RAB1B: with S-geranylgeranyl-L-cysteine at 200, S-geranylgeranyl-L-cysteine at 201
  GGC-RAB1:GTP = any of GGC-RAB1A:GTP, GGC-RAB1B:GTP
  GGC-RAB1A:GTP = complex of GGC-RAB1A, GTP
  GGC-RAB1B:GTP = complex of GGC-RAB1B, GTP
  TRAPPCs = any of TRAPPCII, TRAPPCIII
  TRAPPCII = complex of TRAPPC4, TRAPPC2L, TRAPPC2, TRAPPC5, TRAPPC3, TRAPPC9, TRAPPC1, TRAPPC10, TRAPPC6A, TRAPPC6B
  TRAPPCIII = complex of TRAPPC13, TRAPPC8, TRAPPC2, TRAPPC5, TRAPPC9, TRAPPC10, TRAPPC6B, TRAPPC4, TRAPPC2L, TRAPPC11, TRAPPC3, TRAPPC1, TRAPPC6A, TRAPPC12
References, PMID: 25341920, 17287728, 22013193, 27041585, 18585354, 19656848, 23176493, 23378591, 11038176, 24917561, 27246931, 21532587

Reaction 12: RAB13 GEFs exchange GTP for GDP on RAB13
RAB13 is involved in the trafficking of proteins in the biosynthetic and endosomal recycling pathways and contributes to processes such as tight junction formation and cell adhesion, GLUT 4 transport, angiogenesis, reorganization of the actin cytoskeleton, cell migration and cellular proliferation (Marzesco et al, 2002; Kohler et al, 2004; Morimoto et al, 2005; Terai et al, 2006; Yamamura et al, 2008; Nokes et al, 2008; Sun et al, 2010; Sakane et al, 2010; Sun et al, 2012; Nishikimi et al, 2014; Sun et al, 2016). These processes are often misregulated in cancer cells, and consistent with this, RAB13 has been implicated as a driver of cancer progression and is upregulated in multiple cancer types (Mahadevan et al, 2005; Li et al, 2014; Ioannou et al, 2015; reviewed in Iaonnou and McPherson, 2016). RAB13 is activated at the plasma membrane by its GEFs, DENND1C and DENND2B (also known as ST5), and may also be activated at other sites at lower levels (Yoshimura et al, 2010; Marat et al, 2012; Nishikimi et al, 2014; Ioannou et al, 2015; reviewed in Ishida et al, 2016). In this reaction, GDI and CHM proteins are depicted keeping the inactive, GDP-bound RAB13 soluble, in accordance with the classic view of the RAB cycle. A recent paper, however, provides evidence that in the case of RAB13, inactive RAB13:GDP traffics on vesicles, tethered by interaction with vesicle-bound proteins, and resists GDI-dependent extraction from membranes (Ioannou et al, 2016).
Inputs: GTP [cytosol] + GGC-RAB13:GDP:GDIs,CHMs [cytosol]
Outputs: GDIs,CHMs [cytosol] + GDP [cytosol] + GGC-RAB13:GTP [cell junction]
Enzyme or catalyst: RAB13 GEFs [cytosol], guanyl-nucleotide exchange factor activity
Where:
  GGC-RAB13:GDP:GDIs,CHMs = complex of GDIs,CHMs, GGC-RAB13:GDP
  GGC-RAB13:GDP = complex of GDP, GGC-RAB13
  GGC-RAB13: with S-geranylgeranyl-L-cysteine at 200
  GGC-RAB13:GTP = complex of GTP, GGC-RAB13
  RAB13 GEFs = any of ST5 (DENND2B), DENND1C
References, PMID: 16525024, 16373702, 15528189, 24967941, 18779367, 21041651, 25341920, 25713415, 15096524, 18094055, 25074980, 20008558, 22072793, 27044746, 27246931, 12058051, 26538022, 20937701

Reaction 13: RAB9 GEFs exchange GTP for GDP on RAB9
RAB9 plays a role in the retrograde traffic of cargo such as the mannose-6-phosphate receptors (M6PR) from the late endosome to the trans-Golgi network (TGN). Vesicles are recruited to the TGN through interaction of RAB9 with the atypical RHO GTPase RHOBTB3, and tethered by virtue of interaction with TGN-localized Golgins and the GARP complex (Perez-Victoria et al, 2008; Perez-Victoria et al, 2009; Diaz et al, 1999; Espinosa et al, 2009; reviewed in Pfeffer, 2011; Chia and Gleeson, 2014). Interaction of RAB9:GDP with its GEFs promotes release of GDP, allowing GTP to bind, and precludes the interaction of RAB9 with GDI and CHM proteins. DENND2 family members have been shown to be RAB9 specific GEFs, and HeLa cells depleted of RAB9 or DENND2A show reduced staining of M6PR and a loss of M6PR-positive structures in the cell periphery (Yoshimura et al, 2010).
Inputs: GGC-RAB9:GDP:GDIs,CHMs [cytosol] + GTP [cytosol]
Outputs: GDIs,CHMs [cytosol] + GGC-RAB9:GTP [trans-Golgi network membrane] + GDP [cytosol]
Enzyme or catalyst: RAB9 GEFs [cytosol], guanyl-nucleotide exchange factor activity
Where:
  GGC-RAB9:GDP:GDIs,CHMs = complex of GDIs,CHMs, GGC-RAB9:GDP
  GGC-RAB9:GDP = complex of GDP, GGC-RAB9
  GGC-RAB9 = any of GGC-RAB9A, GGC-RAB9B
  GGC-RAB9A: with S-geranylgeranyl-L-cysteine at 200, S-geranylgeranyl-L-cysteine at 201
  GGC-RAB9B: with S-geranylgeranyl-L-cysteine at 200, S-geranylgeranyl-L-cysteine at 201
  GGC-RAB9:GTP = complex of GTP, GGC-RAB9
  RAB9 GEFs = any of DENND2A, ST5 (DENND2B), DENND2C, DENND2D
References, PMID: 18367545, 25341920, 25343031, 19490898, 21421921, 9590177, 27246931, 19620288, 20937701

Reaction 14: RAB31 GEFs exchange GTP for GDP on RAB31
RAB31, also referred to as RAB22B, is a member of the RAB5 family of proteins (Chen et al, 1996; Bao et al, 2002). It is involved in trafficking pathways at the trans-Golgi network (TGN) and early endosome, where it is required for insulin-stimulated GLUT4 transport, internalization of the EGFR receptor and for mannose-6-phosphate receptor transport from the TGN (Rodriguez-Gabin et al, 2001; Lodhi et al, 2007; Chua et al, 2014; Ng et al, 2007; Ng et al, 2009; Rodriguez-Gabin et al, 2009). RAB31 overexpression is also implicated in cellular proliferation and apoptosis during cancer progression (Pan et al, 2015; reviewed in Chua and Tang, 2015). RAB31 is activated by VPS domain-containing GEFs GAPVD1 (also known as GAPEX5 or RAP6) and RIN3 (Hunker et al, 2006; Lodhi et al, 2007; Kajiho et al, 2003; Kajiho et al, 2011). Interaction of RAB31:GDP with its GEFs promotes release of GDP, allowing GTP to bind, and precludes the interaction of RAB31 with GDI and CHM proteins.
Inputs: GGC-RAB31:GDP:GDIs,CHMs [cytosol] + GTP [cytosol]
Outputs: GDIs,CHMs [cytosol] + GDP [cytosol] + GGC-RAB31:GTP [early endosome membrane]
Enzyme or catalyst: RAB31 GEFs [cytosol], guanyl-nucleotide exchange factor activity
Where:
  GGC-RAB31:GDP:GDIs,CHMs = complex of GDIs,CHMs, GGC-RAB31:GDP
  GGC-RAB31:GDP = complex of GDP, GGC-RAB31
  GGC-RAB31: with S-geranylgeranyl-L-cysteine at 193, S-geranylgeranyl-L-cysteine at 194
  GGC-RAB31:GTP = complex of GTP, GGC-RAB31
  RAB31 GEFs = any of GAPVD1, RIN3
References, PMID: 12972505, 21586568, 11746448, 17678623, 19725050, 19345684, 26245486, 24644286, 17189207, 8863739, 25472813, 11784320, 16410077

Reaction 15: DENND4s exchange GTP for GDP on RAB10
RAB10 has well characterized roles in basolateral sorting and GLUT4 transport and has more recently been shown to contribute to ER dynamics and morphology (Chen et al, 1993; Babbey et al, 2006; Schuck et al, 2007; Sano et al, 2008; Chen et al, 2012; Chen and Lippincott-Schwarz, 2013; English and Voeltz, 2013). In vitro, DENN4 family members A, B and C show RAB10-specific GEF activity, and DENN4B staining colocalizes with that of RAB10 in HeLa cells (Yoshimura et al, 2010). Consistent with this, coexpression of DENND4C and RAB10 in HEK293 cells increases the fraction of GTP-bound RAB10, and DENND4C knockdown in insulin-stimulated 3T3 cells reduces the trafficking of GLUT4 to the plasma membrane (Sano et al, 2011). Interaction of RAB10:GDP with its GEFs promotes release of GDP, allowing GTP to bind, and precludes the interaction of RAB10 with GDI and CHM proteins.
Inputs: GTP [cytosol] + GGC-RAB10:GDP:GDIs,CHMs [cytosol]
Outputs: GDIs,CHMs [cytosol] + GDP [cytosol] + GGC-RAB10:GTP [cytoplasmic vesicle membrane]
Enzyme or catalyst: DENND4s [cytosol], guanyl-nucleotide exchange factor activity
Where:
  GGC-RAB10:GDP:GDIs,CHMs = complex of GDIs,CHMs, GGC-RAB10:GDP
  GGC-RAB10:GDP = complex of GGC-RAB10, GDP
  GGC-RAB10: with S-geranylgeranyl-L-cysteine at 199, S-geranylgeranyl-L-cysteine at 200
  GGC-RAB10:GTP = complex of GTP, GGC-RAB10
  DENND4s = any of DENND4A, DENND4B, DENND4C
References, PMID: 23263280, 25341920, 22908308, 18076383, 23713133, 17132146, 7688123, 27246931, 16641372, 20937701

Reaction 16: RIC1-RGP1 exchanges GTP for GDP on RAB6
The RIC1:RGP1 complex is a GEF for RAB6, the primary RAB in intra-Golgi trafficking. RAB6 also has roles in COPI-independent retrograde traffic from the Golgi to the ER. Inactive RAB6:GDP is recruited to the trans-Golgi network (TGN) through interaction with RIC1:RGP1, and is subsequently activated by the RIC1:RGP1 GEF activity (Pusapati et al, 2012; Siniossoglou et al 2001; Siniossoglou et al, 2000; reviewed in Ishida et al, 2016). Interaction of RIC1:RGP1 with RAB6:GDP promotes release of GDP, allowing GTP to bind, and precludes the interaction of RAB6 with GDI and CHM proteins. Activated RAB6 nucleates a tethering complex at the TGN that is required for fusion of endosome-derived vesicles arriving at the late Golgi. Typical cargo of the RAB6-dependent retrograde vesicles include resident TGN proteins such as TGOLN2 as well as Shiga, cholera and ricin toxins which use the retrograde trafficking machinery to 'hitchhike' back through the secretory system for release into the cytoplasm (Siniossoglou et al, 2001; Liewen et al, 2005; Perez-Victoria et al, 2008; Perez-Victoria et al, 2009; reviewed in Bonaficino and Hierro, 2011; Johannes and Popoff, 2008; Pfeffer, 2011).
Inputs: GTP [cytosol] + GGC-RAB6:GDP:GDIs,CHMs [cytosol]
Outputs: GDIs,CHMs [cytosol] + GDP [cytosol] + GGC-RAB6:GTP [trans-Golgi network membrane]
Enzyme or catalyst: RIC1:RGP1 [cytosol], guanyl-nucleotide exchange factor activity
Where:
  GGC-RAB6:GDP:GDIs,CHMs = complex of GDIs,CHMs, GGC-RAB6:GDP
  GGC-RAB6:GDP = complex of GGC-RAB6, GDP
  GGC-RAB6 = any of GGC-RAB6A, GGC-RAB6B
  GGC-RAB6A: with S-geranylgeranyl-L-cysteine at 206, S-geranylgeranyl-L-cysteine at 208
  GGC-RAB6B: with S-geranylgeranyl-L-cysteine at 206, S-geranylgeranyl-L-cysteine at 208
  GGC-RAB6:GTP = complex of GTP, GGC-RAB6
  RIC1:RGP1 = complex of RGP1, RIC1
References, PMID: 18367545, 25341920, 23091056, 21183348, 19109890, 11689439, 15878329, 21421921, 10990452, 27246931, 19620288

Reaction 17: RAB5 GEFs exchange GTP for GDP on RAB5
RAB5 has roles at early endosomal compartments including fusion of vesicles originating from the plasma membrane with early endosomes, and is implicated in clathrin-mediated endocytosis (Chavrier et al, 1990; Bucci et al, 1992; Gorvel et al, 1991; Hoffenberg et al, 2000; Zeigerer et al, 2012; Taylor et al, 2011). RAB5 activation is mediated by a number of GEFs including members of the RIN (RAS and RAB interactor) and ALS2 families and GAPVD1, all of which belong to the VPS9-domain containing group (Horiuchi et al, 1997; Tall et al, 2001; Saito et al, 2002; Kajiho et al, 2003; Kajiho et al, 2011; Kunita et al, 2004; Hadano et al, 2004; Hunker et al, 2006; Suzuki-Utsunomiya et al, 2007; reviewed in Ishida et al, 2016). Interaction of RAB5 with its GEFs promotes release of GDP, allowing GTP to bind, and precludes the interaction of RAB5 with GDI and CHM proteins.
Inputs: GTP [cytosol] + GGC-RAB5:GDP:GDIs,CHMs [cytosol]
Outputs: GDIs,CHMs [cytosol] + GGC-RAB5:GTP [early endosome membrane] + GDP [cytosol]
Enzyme or catalyst: RAB5 GEFs [cytosol], guanyl-nucleotide exchange factor activity
Where:
  GGC-RAB5:GDP:GDIs,CHMs = complex of GDIs,CHMs, GGC-RAB5:GDP
  GGC-RAB5:GDP = complex of GGC-RAB5, GDP
  GGC-RAB5 = any of GGC-RAB5A, GGC-RAB5B, GGC-RAB5C
  GGC-RAB5A: with S-geranylgeranyl-L-cysteine at 212, S-geranylgeranyl-L-cysteine at 213
  GGC-RAB5B: with S-geranylgeranyl-L-cysteine at 212, S-geranylgeranyl-L-cysteine at 213
  GGC-RAB5C: with S-geranylgeranyl-L-cysteine at 213, S-geranylgeranyl-L-cysteine at 214
  GGC-RAB5:GTP = complex of GTP, GGC-RAB5
  RAB5 GEFs = any of GAPVD1, RIN1, RIN2, RIN3, ALS2 dimer, ALS2CL dimer, RABGEF1, RINL
  ALS2 dimer = complex of 2 ALS2
  ALS2CL dimer = complex of 2 ALS2CL
References, PMID: 11703925, 9323142, 12972505, 21586568, 22622570, 2115402, 21445324, 25341920, 1900457, 15388334, 17239822, 15247254, 1516130, 12427552, 10818110, 27246931, 16410077

Reaction 18: MADD exchanges GTP for GDP on RAB27
Vertebrate RAB27 exists in two isoforms, RAB27A and RAB27B, with overlapping but distinct functions in trafficking to melanosomes, secretory granules and platelets (Kondo et al, 2006; Figueiredo et al, 2008; Tarafder et al, 2011; reviewed in Fukuda et al, 2013). Studies in nematodes and vertebrates have identified MADD as a RAB27 GEF required for its activity (Mahoney et al, 2006; Tarafder et al, 2011; Yoshimura et al, 2010). Interaction of RAB27:GDP with its GEFs promotes release of GDP, allowing GTP to bind, and precludes the interaction of RAB27 with GDI and CHM proteins.
Inputs: GTP [cytosol] + GGC-RAB27:GDP:GDIs,CHMs [cytosol]
Outputs: GDIs,CHMs [cytosol] + GDP [cytosol] + RAB27:GTP [melanosome membrane]
Enzyme or catalyst: MADD [cytosol], guanyl-nucleotide exchange factor activity
Where:
  GGC-RAB27:GDP:GDIs,CHMs = complex of GDIs,CHMs, RAB27:GDP
  RAB27:GDP = any of GGC-RAB27A:GDP, GGC-RAB27B:GDP
  GGC-RAB27A:GDP = complex of GGC-RAB27A, GDP
  GGC-RAB27A: with S-geranylgeranyl-L-cysteine at 219, S-geranylgeranyl-L-cysteine at 221
  GGC-RAB27B:GDP = complex of GDP, GGC-RAB27B
  GGC-RAB27B: with S-geranylgeranyl-L-cysteine at 216, S-geranylgeranyl-L-cysteine at 218
  RAB27:GTP = any of GGC-RAB27A:GTP, GGC-RAB27B:GTP
  GGC-RAB27A:GTP = complex of GGC-RAB27A, GTP
  GGC-RAB27B:GTP = complex of GTP, GGC-RAB27B
References, PMID: 16880209, 21554507, 16571673, 23678941, 18559336, 20937701

Reaction 19: RAB3GAP1:RAB3GAP2 exchanges GTP for GDP on RAB18
RAB18 is a highly conserved RAB GTPase with roles in Golgi to ER trafficking, lipid droplet formation and the regulation of secretory granules and peroxisomes (Dejgaard et al, 2008; Gerondopoulos et al, 2014; Martin et al, 2005; Ozeki et al, 2005; Vazquez-Martinez et al, 2007; Gronemeyer et al, 2013). RAB18 is recruited to the ER membrane by the RAB18 GEF complex RAB3GAP1:RAB3GAP2, a complex that was initially identified and characterized for its GAP activity towards RAB3 (Gerondopoulos et al, 2013; Fukui et al, 1997; Nagano et al, 1998; reviewed in Ishida et al, 2016). Interaction of RAB18:GDP with its GEF promotes release of GDP, allowing GTP to bind, and precludes the interaction of RAB18 with GDI and CHM proteins. Mutations in RAB18, RAB3GAP1 or RAB3GAP2 are associated with Warburg Micro syndromes, characterized by ocular and neurological abnormalities (Handley and Aligianis, 2013; reviewed in Handley and Aligianis, 2012).
Inputs: GTP [cytosol] + GGC-RAB18:GDP:GDIs,CHMs [cytosol]
Outputs: GDIs,CHMs [cytosol] + GDP [cytosol] + GGC-RAB18:GTP [endoplasmic reticulum membrane]
Enzyme or catalyst: RAB3GAP1:RAB3GAP2 [cytosol], guanyl-nucleotide exchange factor activity
Where:
  GGC-RAB18:GDP:GDIs,CHMs = complex of GDIs,CHMs, GGC-RAB18:GDP
  GGC-RAB18:GDP = complex of GDP, GGC-RAB18
  GGC-RAB18: with S-geranylgeranyl-L-cysteine at 203
  GGC-RAB18:GTP = complex of GTP, GGC-RAB18
  RAB3GAP1:RAB3GAP2 = complex of RAB3GAP2, RAB3GAP1(2-981)
References, PMID: 9030515, 23333653, 16207721, 9733780, 24891604, 23420520, 23176487, 17488286, 18664496, 15914536

Reaction 20: HPS1:HPS4 exchange GTP for GDP on RAB32 and RAB38
RAB32 and RAB38 play non-redundant but overlapping roles in melanosome and lysosome-related organelle (LRO) biogenesis (Loftus et al, 2002; Wasmeier et al, 2006; Lopes et al, 2007; Wang et al, 2008; Bultema et al, 2012; reviewed in Bultema and di Pietro, 2012). Through interaction with effector protein ANKRD27 (also known as VARP, a RAB21-specific GEF), RAB32 and RAB38 control trafficking of melanogenic enzymes; ANKRD27 GEF activity does not appear to be essential for this, however (Tamura et al, 2009; Tamura et al, 2011; Ohbayahsi et al, 2012). BLOC-3, a dimeric complex of HPS1 and HPS4, has RAB32- and RAB38 GEF activity and mutation in the genes encoding HPS1 and HPS4 results in defects in pigmentation and mislocalization of RAB32 and 38, and are associated with the rare autosomal recessive disorder Hermansky-Pudlak Syndrome (Gerondopoulos et al, 2012; reviewed in Ishida et al, 2016). Interaction of RAB32:GDP or RAB38:GDP with BLOC-3 promotes release of GDP, allowing GTP to bind, and precludes the interaction of the RAB proteins with GDI and CHM proteins.
Inputs: GTP [cytosol] + RAB32,RAB38:GDP:GDIs,CHMs [cytosol]
Outputs: GDIs,CHMs [cytosol] + GDP [cytosol] + RAB32,RAB38:GTP [melanosome membrane]
Enzyme or catalyst: HPS1:HPS4 [cytosol], guanyl-nucleotide exchange factor activity
Where:
  RAB32,RAB38:GDP:GDIs,CHMs = complex of GDIs,CHMs, RAB32,RAB38:GDP
  RAB32,RAB38:GDP = complex of GDP, RAB32,RAB38
  RAB32,RAB38 = any of GGC-RAB32, GGC-RAB38
  GGC-RAB32: with S-geranylgeranyl-L-cysteine at 224, S-geranylgeranyl-L-cysteine at 225
  GGC-RAB38: with S-geranylgeranyl-L-cysteine at 208
  RAB32,RAB38:GTP = complex of GTP, RAB32,RAB38
  HPS1:HPS4 = complex of HPS1, HPS4
References, PMID: 18477474, 23247405, 22171327, 23084991, 22511774, 19403694, 21187289, 17671165, 11917121, 17043139, 27246931

Reaction 21: DENND6A,B exchange GTP for GDP on RAB14
RAB14 is involved in the trafficking of GLUT4 to the plasma membrane and also contributes to cell migration by regulating the trafficking of ADAM10, a metalloendopetidase that cleaves a number of cell surface proteins including the adherens junction components N-cadherin (Reed et al, 2013; Brewer et al, 2016; Linford et al, 2012; Lu et al, 2012; Maretzky et al, 2005; Reiss et al, 2005; Gutwein et al, 2010; Rabquer et al, 2010). DENND6A and B, also known as FAM116A and B, show RAB14 GEF activity in vitro and are required for RAB14 localization and activity in vivo (Linford et al, 2012; reviewed in Ishida et al, 2016). Interaction of RAB14:GDP with its GEFs promotes release of GDP, allowing GTP to bind, and precludes the interaction of RAB14 with GDI and CHM proteins.
Inputs: GTP [cytosol] + GGC-RAB14:GDP:GDIs,CHMs [cytosol]
Outputs: GDIs,CHMs [cytosol] + GDP [cytosol] + GGC-RAB14:GTP [recycling endosome membrane]
Enzyme or catalyst: DENND6A,B [cytosol], guanyl-nucleotide exchange factor activity
Where:
  GGC-RAB14:GDP:GDIs,CHMs = complex of GDIs,CHMs, GGC-RAB14:GDP
  GGC-RAB14:GDP = complex of GDP, GGC-RAB14
  GGC-RAB14: with S-geranylgeranyl-L-cysteine at 213, S-geranylgeranyl-L-cysteine at 215
  GGC-RAB14:GTP = complex of GTP, GGC-RAB14
  DENND6A,B = any of DENND6A, DENND6B
References, PMID: 25341920, 15692570, 12475894, 23444368, 24694596, 20592283, 27246931, 15958533, 26936971, 22595670

Genes (90): AKT1, AKT2, AKT3, ALS2, ALS2CL, ANKRD27, CCZ1, CCZ1B, CHM, CHML, DENND1A, DENND1B, DENND1C, DENND2A, DENND2B, DENND2C, DENND2D, DENND3, DENND4A, DENND4B, DENND4C, DENND5A, DENND5B, DENND6A, DENND6B, GAPVD1, GDI1, GDI2, HPS1, HPS4, MADD, MON1A, MON1B, RAB10, RAB12, RAB13, RAB14, RAB18, RAB1A, RAB1B, RAB21, RAB27A, RAB27B, RAB31, RAB32, RAB35, RAB38, RAB39A, RAB39B, RAB3A, RAB3GAP1, RAB3GAP2, RAB3IL1, RAB3IP, RAB5A, RAB5B, RAB5C, RAB6A, RAB6B, RAB7A, RAB7B, RAB8A, RAB8B, RAB9A, RAB9B, RABGEF1, RGP1, RIC1, RIN1, RIN2, RIN3, RINL, SBF1, SBF2, TRAPPC1, TRAPPC10, TRAPPC11, TRAPPC12, TRAPPC13, TRAPPC2, TRAPPC2L, TRAPPC3, TRAPPC4, TRAPPC5, TRAPPC6A, TRAPPC6B, TRAPPC8, TRAPPC9, ULK1, YWHAE